BCR-ABL1(fusion kinase)-SHC1 complex
Homo sapiens, CORUM

There exist both wild-type and mutant forms of BCR-ABL (PMID: 14559829, 15256422). BCR-ABL1, which is the prototypic ABL1 fusion kinase in chronic myeloid leukemia (CML) and subsets of B-cell ALL (B-ALL), is only sporadically found in T-cell acute lymphoblastic leukemia (T-ALL). BCR-ABL1 activates the SRC family kinases LYN, FGR and HCK in pre-B-cells and these kinases are required for B-ALL induction by BCR-ABL1 in a mouse model. BCR-ABL1 is sensitive to ABL1 kinase inhibitors, and ABL1 inhibitors inhibit the proliferation of leukemic cells expressing these kinases, rendering ABL1 kinase inhibitors attractive therapy for NUP214-ABL1-positive T-ALL. BCR-ABL1 is localized strictly to the cytoplasm. Core interaction partners were identified for BCR-ABL1 (GRB2, SHC1, CRK-I, CBL, p85, STS-1, and SHIP-2) (PMID: 23872305). At the time of annotation no unambiguous Uniprot ID could be found for the BCR-ABL1 fusion kinase. Both Uniprot IDs, ABL1 and BCR, were therefore used for annotation of the complexes.

Functions: protein tyrosine kinase activity; cytoplasm; T cell proliferation; protein tyrosine kinase binding
Disease: BCR-ABL1 is involved in chronic myeloid leukemia (CML) (PMID: 23872305).
Drugs: The multi-kinase inhibitors dasatinib and bosutinib inhibit both ABL and SRC kinases and are used for the treatment of imatinib-resistant and -sensitive BCR-ABL-positive malignancies (PMID: 23872305). BCR-ABL kinase domain inhibition can be used to treat chronic myeloid leukemia. The inhibitors such as imatinib, dasatinib and nilotinib are effective drugs but are resistant to some BCR-ABL mutations. The pan-BCR-ABL kinase inhibitor ponatinib exhibits potent activity against native, T315I, and all other clinically relevant mutants, and showed better inhibition than the previously known inhibitors (PMID: 24236021).
Cell line: K-562 cell line, HEK293T cells
Purification: coimmunoprecipitation; Identification by mass spectrometry; ha tag
Reference: PMID 23872305

Subunits (3):
- SHC1 (SHC adaptor protein 1): SHC-transforming protein 1
- BCR (BCR activator of RhoGEF and GTPase): Breakpoint cluster region protein
- ABL1 (ABL proto-oncogene 1, non-receptor tyrosine kinase): Tyrosine-protein kinase ABL1
